Type: chemical
Organism: Homo sapiens

Targets:
[this chemical] down-regulates IGF1R by chemical inhibition. Other

Regulator: 2-[(3-bromo-5-tert-butyl-4-hydroxyphenyl)methylidene]propanedinitrile
Identifier: CHEBI:93757